VPS28 (vacuolar protein sorting 28 homolog (S. cerevisiae))
Signalling relations curated in SPIKE. Organism: Homo sapiens.

- Interacts with: GABARAP (IP) [PMID 16169070]; UBC [PMID 11916981]; ASF1A (IP) [PMID 16169070]; FABP3 (IP) [PMID 16169070]; TSG101 (IP) [PMID 16189514]